Uric Acid
Bos taurus, Comparative Toxicogenomics Database, MeSH D014527

Interactions in context:
- Uric Acid inhibits the reaction [Cyclosporine results in decreased activity of SOD2 protein] (PMID 20106845)
- [3,5,2',4'-tetrahydroxychalcone results in decreased activity of XDH protein modified form] which results in decreased chemical synthesis of Uric Acid (PMID 21167141)
